ILF3-DT (Homo sapiens): relations recorded in Comparative Toxicogenomics Database

ILF3-DT is affected by cyclosporin A [PMID 27989131]; tungsten molecular entity [PMID 28666766]; valproic acid [PMID 29154799].